L-leucine biosynthesis in Streptomyces avermitilis (strain ATCC 31267 / DSM 46492 / JCM 5070 / NBRC 14893 / NCIMB 12804 / NRRL 8165 / MA-4680)

Class: Amino-acid biosynthesis

Sub-pathway: L-leucine from 3-methyl-2-oxobutanoate
Step 1 of 4: 2-isopropylmalate synthase, gene leuA (SAV_5601), UniProt Q82BV3, EC 2.3.3.13
  3-methyl-2-oxobutanoate + acetyl-CoA + H2O = (2S)-2-isopropylmalate + CoA + H(+) [RHEA:21524]
  Cofactors: Mg(2+)
  Location: Cytoplasm
  Evidence for the pathway: by sequence model
Step 2 of 4: 3-isopropylmalate dehydratase large subunit, gene leuC (SAV_2686), UniProt Q82JR8, EC 4.2.1.33
  (2R,3S)-3-isopropylmalate = (2S)-2-isopropylmalate [RHEA:32287]
  Cofactors: [4Fe-4S] cluster
  Evidence for the pathway: by sequence model
Step 2 of 4: 3-isopropylmalate dehydratase small subunit, gene leuD (SAV_2685), UniProt Q82JR9, EC 4.2.1.33
  (2R,3S)-3-isopropylmalate = (2S)-2-isopropylmalate [RHEA:32287]
  Evidence for the pathway: by sequence model
Step 3 of 4: 3-isopropylmalate dehydrogenase, gene leuB (SAV_2718), UniProt Q82JN6, EC 1.1.1.85
  (2R,3S)-3-isopropylmalate + NAD(+) = 4-methyl-2-oxopentanoate + CO2 + NADH [RHEA:32271]
  Cofactors: Mg(2+), Mn(2+)
  Location: Cytoplasm
  Evidence for the pathway: by sequence model
